Phenylbutazone
organism not stated, Comparative Toxicogenomics Database, MeSH D010653

Interactions in context:
- MPO protein results in increased oxidation of Phenylbutazone (PMID 26090772)
